Organism: Mycobacterium tuberculosis (strain ATCC 25618 / H37Rv)

Member: Aconitate hydratase A, gene acn (Rv1475c), UniProt O53166, EC 4.2.1.3, 4.2.1.99
  citrate = D-threo-isocitrate [RHEA:10336] PMID:17384188
  (2S,3R)-3-hydroxybutane-1,2,3-tricarboxylate = 2-methyl-cis-aconitate + H2O [RHEA:17941]
  Cofactors: [4Fe-4S] cluster
  Evidence for the pathway: curator inference (PMID:17384188)
Member: 2-methylcitrate synthase, gene prpC (Rv1131), UniProt I6Y9Q3, EC 2.3.3.5, 2.3.3.16
  propanoyl-CoA + oxaloacetate + H2O = (2S,3S)-2-methylcitrate + CoA + H(+) [RHEA:23780]
  oxaloacetate + acetyl-CoA + H2O = citrate + CoA + H(+) [RHEA:16845]
  Evidence for the pathway: curator inference (PMID:18375549)
Member: 2-methylcitrate dehydratase, gene prpD (Rv1130), UniProt O06582, EC 4.2.1.79, 4.2.1.3
  (2S,3S)-2-methylcitrate = 2-methyl-cis-aconitate + H2O [RHEA:17725]
  citrate = D-threo-isocitrate [RHEA:10336]
  Function: Involved in the catabolism of short chain fatty acids (SCFA) via the tricarboxylic acid (TCA)(acetyl degradation route) and via the 2-methylcitrate cycle I (propionate degradation route). Catalyzes the dehydration of 2-methylcitrate (2-MC) to yield the cis isomer of 2-methyl-aconitate (PubMed:18375549, PubMed:22365605). Could also catalyze the dehydration of citrate and the hydration of cis-aconitate (By similarity).
  Evidence for the pathway: curator inference (PMID:18375549)
Member: HTH-type transcriptional regulator PrpR, gene prpR (Rv1129c), UniProt O06581
  Function: Plays a key role in regulating expression of enzymes involved in the catabolism of short chain fatty acids (SCFA) via both the glyoxylate (acetyl degradation route) and the methylcitrate cycle (propionate degradation route) (PubMed:22916289, PubMed:24705740). Required for intracellular growth in macrophages and for the assimilation of cholesterol-derived propionate (PubMed:22365605). PrpR acts as a transcriptional activator of prpDC and icl genes when propionate is the main carbon source, and as a ramB repressor (PubMed:22916289). During growth on propionate, PrpR also acts as a transcriptional repressor of dnaA, which encodes the DnaA initiator protein responsible for initiating chromosomal replication (PubMed:24705740). It is possibly involved in the regulation of genes responsible for controlling cholesterol utilization (PubMed:22365605).
  Evidence for the pathway: curator inference (PMID:22365605)

Pathway: propanoate degradation (organic acid metabolism) in Mycobacterium tuberculosis (strain ATCC 25618 / H37Rv).
